Reaction: diphosphate + ferroheme o = (2E,6E)-farnesyl diphosphate + Heme + H2O
Mass and charge balanced.
Compounds:
- diphosphate (MNXM11; chebi:33019), HO7P2, charge -3, SMILES [H]OP(=O)([O-])OP(=O)([O-])[O-]
- ferroheme o (MNXM819864; seedM:cpd31681), C49H56FeN4O5, charge -2, SMILES C=CC1=C(C)C2=CC3=C([C@@H](O)CC/C=C(\C)CC/C=C(\C)CCC=C(C)C)C(C)=C4[CH+]C5=[N+]6C(=CC7=C(CCC(=O)[O-])C(C)=C8C=C1N2[Fe-2]6(N87)N34)C(CCC(=O)[O-])=C5C
- (2E,6E)-farnesyl diphosphate (MNXM1363833; chebi:175763), C15H25O7P2, charge -3, SMILES CC(C)=CCC/C(C)=C/CC/C(C)=C/COP(=O)([O-])OP(=O)([O-])[O-]
- Heme (MNXM78362; seedM:cpd00028), C34H30FeN4O4, charge -2, SMILES C=CC1=C(C)C2=N/C1=C\C1=C(C)C(CCC(=O)[O-])=C3/C=C4\N=C(/C=C5/C(C)=C(C=C)/C(=C/2)N5[Fe]N13)C(C)=C4CCC(=O)[O-]
- H2O (WATER; mnx:WATER), H2O, charge 0, SMILES [H]O[H]

The same reaction in each source database:
- ModelSEED: H2O + Heme + Farnesyldiphosphate = PPi + H+ + ferroheme o

Names: heme o biosynthesis; heme o synthase
EC numbers: 2.5.1.141 (heme o synthase)
Source identifiers: ModelSEED rxn47876
MetaNetX MNXR187684
